O-acetyltransferase pyr7 (gene PYR7, UniProt Q4WLC9, HMDBP14140); also called Pyripyropene synthesis protein 7

Organism: Aspergillus fumigatus Af293
EC: 2.3.1.-
Specific function: O-acetyltransferase; part of the gene cluster that mediates the biosynthesis of pyripyropene A, a specific human acyl-coenzyme A:cholesterol acyltransferase 2 inhibitor (PubMed:20861902). The first step of the pathway is the synthesis of nicotinyl-CoA from nicotinic acid by the nicotinic acid-CoA ligase pyr1 (PubMed:20861902). Nicotinyl-CoA is then a substrate of polyketide synthase pyr2 to produce 4-hydroxy-6-(3-pyridinyl)-2H-pyran-2-one (HPPO) which is further prenylated by the polyprenyl transferase pyr6 to yield farnesyl-HPPO (PubMed:20861902). The next steps consist of an epoxidation of farnesyl-HPPO to epoxyfarnesyl-HPPO by FAD-dependent monooxygenase pyr5 and a cyclization of the terpenoid portion by the terpene cyclase pyr4 to yield deacetyl-pyripyropene E (PubMed:20861902). The 2 cytochrome P450 monooxygenases pyr3 and pyr9, and the 2 acetyltransferases pyr7 and pyr8 are involved in the conversion of deacetyl-pyripyropene E into pyripyropene A through several cycles of oxidation and acetylation steps (PubMed:20861902). Pyr7 acetylates deacetyl-pyripyropene E to pyripyropene E which is oxidized to 11-deacetyl-pyripyropene O by pyr3, which is in turn acetylated into pyripyropene O by pyr8 (PubMed:21224862, PubMed:26019565). Pyripyropene O is then oxidized to deacetyl-pyripyropene A by pyr9 (PubMed:21224862). Deacetyl-pyripyropene A is finally acetylated to pyripyropene A by pyr8 (PubMed:26019565).

Associated metabolites
Pyripyropene A

Pathways
terpenoid biosynthesis

Gene Ontology
Biological process: terpenoid biosynthetic process; secondary metabolite biosynthetic process
Molecular function: transferase activity, transferring acyl groups other than amino-acyl groups

References
PMID 16372009, PMID 8534106, PMID 18997389, PMID 19571395, PMID 21224862, PMID 26019565